Zinc transporter zupT (zupT, ECDH10B_3214, UniProt B1XG45)

Organism: Escherichia coli K-12 MG1655
Location: Cell membrane; Multi-pass membrane protein (Potential)
General function: Involved in metal ion transmembrane transporter activity
Specific function: Mediates zinc uptake. May also transport other divalent cations

Gene Ontology:
Component: cell part; membrane
Function: cation transmembrane transporter activity; ion transmembrane transporter activity; metal ion transmembrane transporter activity; substrate-specific transmembrane transporter activity; transmembrane transporter activity; transporter activity
Process: cation transport; establishment of localization; ion transport; metal ion transport; transmembrane transport; transport

References:
PMID 18245285